MNXR137492: CDP-diacylglycerol-synthetase--C190--C190

Reaction: CTP (MNXM1103718) + 1-2-sn-glycerol-3-phosphate-C19-C19 (MNXM7984) = diphosphate (MNXM11) + Cdp diacylglycerol (C19:0, C19:0) (MNXM4506)
Not balanced or not checked.
Compounds:
- CTP (MNXM1103718; chebi:37563), C9H12N3O14P3, charge -4, SMILES NC1=NC(=O)N([C@@H]2O[C@H](COP(=O)([O-])OP(=O)([O-])OP(=O)([O-])[O-])[C@@H](O)[C@H]2O)C=C1
- 1-2-sn-glycerol-3-phosphate-C19-C19 (MNXM7984; seedM:cpd16970)
- diphosphate (MNXM11; chebi:33019), HO7P2, charge -3, SMILES [H]OP(=O)([O-])OP(=O)([O-])[O-]
- Cdp diacylglycerol (C19:0, C19:0) (MNXM4506; biggM:cdpc19c19g)

The same reaction in each source database:
- ModelSEED rxn13448 (CDP-diacylglycerol-synthetase--C190--C190; DASYN190190): CTP + 1-2-sn-glycerol-3-phosphate-C19-C19 = PPi + H+ + cdp diacylglycerol (C19:0, C19:0)
